Organisms with evidence: Botryococcus braunii
Source: PlantCyc 17.0

Steps:
1. 2 (2E,6E)-farnesyl pyrophosphate => presqualene pyrophosphate + pyrophosphate (EC 2.5.1.103)
   enzyme: Glyma.11G112000 [Glycine max], encoded by Glyma.11G112000
   enzyme: Glyma.12G038200 [Glycine max], encoded by Glyma.12G038200
   enzyme: squalene synthase [Arabidopsis thaliana], encoded by SQS1 (AT4G34640); evidence: PMID 7892265, 9363754. Note: Squalene synthase (SQS) is an endoplasmic reticulum enzyme that converts two molecules of farnesyl diphosphate into squalene. It is a bifunctional enzyme that catalyzes i) the condensation of two farnesyl diphosphate molecules into a presqualene diphosphate intermediate, then ii) the reductive rearrangement of this intermediate into squalene in the presence of NADPH and Mg2+. In Arabidopsis SQS has two isoforms: SQS1 and SQS2, which are organized in tandem array.
   enzyme: squalene synthase [Panax ginseng], encoded by PSS; evidence: PMID 15356323. Note: A cDNA clone was isolated from ginseng leaf. The cDNA was recombinantly expressed in transgenic plants and the molecular weight of the protein was determined at 47.0 kDa. The protein was shown to catalyze the conversion of farnesyl diphosphate to squalene.
   enzyme: squalene synthase [Arabidopsis thaliana], encoded by SQS2 (AT4G34650); evidence: PMID 9363754. Note: Squalene synthase (SQS) is an endoplasmic reticulum enzyme that converts two molecules of farnesyl diphosphate into squalene. It is a bifunctional enzyme that catalyzes i) the condensation of two farnesyl diphosphate molecules into a presqualene diphosphate intermediate, then ii) the reductive rearrangement of this intermediate into squalene in the presence of NADPH and Mg2+. In Arabidopsis SQS has two isoforms: SQS1 and SQS2, which are organized in tandem array. SQS2 is highly homologous to SQS1.
2. presqualene pyrophosphate + NADPH + H+ => C30 botryococcene + pyrophosphate + NADP+ (EC 1.3.1.97)
   no enzyme is linked to this step in the database
3. S-adenosyl-L-methionine + C30 botryococcene => showacene + S-adenosyl-L-homocysteine + H+
   no enzyme is linked to this step in the database
4. S-adenosyl-L-methionine + showacene => 3,20-dimethyl-1,2,21,22-tetradehydro-2,3,20,21-tetrahydrobotryococcene + S-adenosyl-L-homocysteine + H+
   no enzyme is linked to this step in the database
5. S-adenosyl-L-methionine + 3,20-dimethyl-1,2,21,22-tetradehydro-2,3,20,21-tetrahydrobotryococcene => C33 botryococcene + S-adenosyl-L-homocysteine + H+
   no enzyme is linked to this step in the database
6. S-adenosyl-L-methionine + C33 botryococcene => a C34 botryococcenes + S-adenosyl-L-homocysteine + H+
   no enzyme is linked to this step in the database
7. presqualene pyrophosphate + NADPH + H+ => squalene + pyrophosphate + NADP+ (EC 1.3.1.96)
   no enzyme is linked to this step in the database
   follows step 1
8. squalene + S-adenosyl-L-methionine => 3-methyl-1,2-didehydro-2,3-dihydrosqualene + S-adenosyl-L-homocysteine + H+
   no enzyme is linked to this step in the database
9. 3-methyl-1,2-didehydro-2,3-dihydrosqualene + S-adenosyl-L-methionine => 3,22-dimethyl-1,2,23,24-tetradehydro-2,3,22,23-tetrahydrosqualene + S-adenosyl-L-homocysteine + H+
   no enzyme is linked to this step in the database

Genes (5): Glyma.11G112000, Glyma.12G038200, SQS1, PSS, SQS2

The pathway described above is: botryococcenes and methylated squalene biosynthesis

Identifier: PWY-6105
Pathway class: Triterpenoid Biosynthesis
References: PMID 10620354, 14725863

Summary:
The extracellular matrix of the alga Botryococcus braunii, consists mainly of botryococcenes, which have potential as a hydrocarbon fuel [PMID 10620354]. C30 botryococcene are structurally similar to squalene raising the possibility of a common enzyme for the biosynthesis of both [PMID 14725863]. The alga are classified into 3 different races (A, B and L) based on the kind of hydrocarbons they produce. The B race produces the C30 botryococcene triterpenoid hydrocarbons, the A race produces nonterpenoid alkaldienes and alkaltrienes derived from fatty acid. The L race produces tetraterpene hydrocarbons called lycopadiene. Of these C30 botryococcene are very promising as renewable source of energy. They accumulate very rapidly in the algae and have high octane rating as a fuel source for their highly branched structures. C30 botryococcene is the precursor of all other botryococcenes by methylation S-adenosylmethionine [PMID 10620354].
